An enzyme

## Reaction
  4-(dimethylamino)phenylazobenzene + NADP+ + H2O = 4-(dimethylamino)phenylazoxybenzene + NADPH + H+

## Reactions in KEGG
  para-(Dimethylamino)azobenzene + NADP+ + H2O <=> 4-(Dimethylamino)phenylazoxybenzene + NADPH + H+ (R04303)

## Substrates
  4-(dimethylamino)phenylazobenzene; NADP+; H2O

## Products
  4-(dimethylamino)phenylazoxybenzene; NADPH; H+

This enzyme is 4-(dimethylamino)phenylazoxybenzene reductase.
EC 1.7.1.11
Class: Oxidoreductases > Acting on other nitrogenous compounds as donors > With NAD+ or NADP+ as acceptor
Systematic name: 4-(dimethylamino)phenylazobenzene:NADP+ oxidoreductase
Also called: N,N-dimethyl-p-aminoazobenzene oxide reductase; dimethylaminoazobenzene N-oxide reductase; NADPH-dependent DMAB N-oxide reductase; NADPH:4-(dimethylamino)phenylazoxybenzene oxidoreductase

## History
  EC 1.7.1.11 created 1989 as EC 1.6.6.12, transferred 2002 to EC 1.7.1.11

## References
  Lashmet Johnson PR and Ziegler DM. Properties of an N,N-dimethyl-p-aminoazobenzene oxide reductase purified from rat liver cytosol. J Biochem Toxicol 1:15-27 (1986) PMID:3152268
